Biomass formation in an organism that the file does not name
Subsystem of OptFlux repository model iWV1314, a genome-scale metabolic model of an organism that the file does not name. It holds 2 reactions.

reaction | equation | compartment | EC | gene rule | PMID
r1898: Biomass formation CF | 0.02833 deoxyribonucleic acids + 0.45091 chitin + 0.00212 glycogen + 1.6755 1,3-beta-D-glucan + 0.02859 phosphatidylcholines_C10H19NO8PR2 + 0.0125 phosphatidylethanolamines_C7H12NO8PR2 + 3.2344 protein for biomass and amylase + 0.00769 phosphatidylamine + 0.01163 free fatty acids + 0.16861 ribonucleic acids + 0.35514 D-mannitol_C6H14O6 + 49 ATP_C10H16N5O13P3 + 0.00481 phosphatidylserine_C8H12NO10PR2 + 0.0223 triglycerides_C6H5O6R3 → 49 phosphate_H3O4P + biomass + 49 ADP_C10H15N5O10P2 | cytosol | - | - | - Closed in the default model.
r1897: Biomass formation | 0.02836 deoxyribonucleic acids + 0.40759 chitin + 0.00212 glycogen + 1.5145 1,3-beta-D-glucan + 0.03356 phosphatidylcholines_C10H19NO8PR2 + 0.08952 glycerol_C3H8O3 + 0.01468 phosphatidylethanolamines_C7H12NO8PR2 + 0.00903 phosphatidylamine + 0.01365 free fatty acids + 0.18259 ribonucleic acids + 0.21333 D-mannitol_C6H14O6 + 49 ATP_C10H16N5O13P3 + 3.5008 protein + 0.00564 phosphatidylserine_C8H12NO10PR2 + 0.02617 triglycerides_C6H5O6R3 → 49 phosphate_H3O4P + biomass + 49 ADP_C10H15N5O10P2 | cytosol | - | - | -